COL2A1 (collagen, type II, alpha 1)
Signalling relations curated in SPIKE. Organism: Homo sapiens.

- Interacts with: CHAD (IP) [PMID 16189514]; ANXA5 (IP) [PMID 16189514]; TNFRSF10A (IP) [PMID 16189514]; COL9A3 (IP) [PMID 16189514]; COCH [PMID 19013156]; TGFBI (IP) [PMID 16189514]; TGFB1 (IP) [PMID 16189514]; SPARC (IP) [PMID 16189514]; LOXL4 (IP) [PMID 16189514]; FGF7 (IP) [PMID 16189514]; DCN (IP) [PMID 16189514]; PRELP (IP) [PMID 16189514]